# (GalNAc)2 (GlcNAc)1 (LFuc)1
KEGG glycan G08362

Properties:
- Mass: 773.7
- Composition: (GalNAc)2 (GlcNAc)1 (LFuc)1

Cross-references:
- CCSD
- GlyTouCan: G75162YA
- JCGGDB: JCGG-STR013931

References:
- Maes E et al. Structure of three Kdn-containing oligosaccharide-alditols released from oviducal secretions of Ambystoma tigrinum: characterization of the carbohydrate sequence Fuc (alpha 1-5) [Fuc (alpha 1-4)] Kdn (alpha 2-3/6). FEBS Lett 358:205-10 (1995) PMID:7828737
